A microbial biotransformation rule
Aerobic Likelihood: Neutral
EAWAG-BBD Reaction(s):
- Methamidophos (COP(N)(=O)SC) + H2O => O,S-Dimethyl hydrogen phosphorothioate (COP([O-])(=O)SC) + NH3; catalysed by methamidophos phosphoamide hydrolase (EC 3.9.1.-); reference: Wang L, Wen Y, Guo X, Wang G, Li S, Jiang J. Biodegradation (2010) 21(4): 513-23.
Enzymes whose known reactions match this rule in silico (enviLink): methamidophos phosphoamide hydrolase (EC 3.9.1.-); phosphoamidase (EC 3.9.1.1).

Rule bt0440: Phosphoramidate derivative -> Phosphate + Amine.